Relations of Homo sapiens RPL21P98 in Comparative Toxicogenomics Database, through Pathway Commons

RPL21P98 is affected by chloropicrin [PMID 26352163, 28476498].